L-histidine biosynthesis in Listeria welshimeri serovar 6b (strain ATCC 35897 / DSM 20650 / CCUG 15529 / CIP 8149 / NCTC 11857 / SLCC 5334 / V8)

Class: Amino-acid biosynthesis

Sub-pathway: L-histidine from 5-phospho-alpha-D-ribose 1-diphosphate
Step 1 of 9: ATP phosphoribosyltransferase, gene hisG (lwe0534), UniProt A0AG20, EC 2.4.2.17
  1-(5-phospho-beta-D-ribosyl)-ATP + diphosphate = 5-phospho-alpha-D-ribose 1-diphosphate + ATP [RHEA:18473]
  Location: Cytoplasm
  Function: Catalyzes the condensation of ATP and 5-phosphoribose 1-diphosphate to form N'-(5'-phosphoribosyl)-ATP (PR-ATP). Has a crucial role in the pathway because the rate of histidine biosynthesis seems to be controlled primarily by regulation of HisG enzymatic activity.
  Evidence for the pathway: by sequence model
Step 1 of 9: ATP phosphoribosyltransferase regulatory subunit, gene hisZ (lwe0535), UniProt A0AG21
  Location: Cytoplasm
  Function: Required for the first step of histidine biosynthesis. May allow the feedback regulation of ATP phosphoribosyltransferase activity by histidine.
  Evidence for the pathway: by sequence model
Step 2 of 9: Phosphoribosyl-ATP pyrophosphatase, gene hisE (lwe0527), UniProt A0AG13, EC 3.6.1.31
  1-(5-phospho-beta-D-ribosyl)-ATP + H2O = 1-(5-phospho-beta-D-ribosyl)-5'-AMP + diphosphate + H(+) [RHEA:22828]
  Location: Cytoplasm
  Evidence for the pathway: by sequence model
Step 3 of 9: Phosphoribosyl-AMP cyclohydrolase, gene hisI (lwe0528), UniProt A0AG14, EC 3.5.4.19
  1-(5-phospho-beta-D-ribosyl)-5'-AMP + H2O = 1-(5-phospho-beta-D-ribosyl)-5-[(5-phospho-beta-D-ribosylamino)methylideneamino]imidazole-4-carboxamide [RHEA:20049]
  Cofactors: Mg(2+), Zn(2+)
  Location: Cytoplasm
  Function: Catalyzes the hydrolysis of the adenine ring of phosphoribosyl-AMP.
  Evidence for the pathway: by sequence model
Step 4 of 9: 1-(5-phosphoribosyl)-5-[(5-phosphoribosylamino)methylideneamino] imidazole-4-carboxamide isomerase, gene hisA (lwe0530), UniProt A0AG16, EC 5.3.1.16
  1-(5-phospho-beta-D-ribosyl)-5-[(5-phospho-beta-D-ribosylamino)methylideneamino]imidazole-4-carboxamide = 5-[(5-phospho-1-deoxy-D-ribulos-1-ylimino)methylamino]-1-(5-phospho-beta-D-ribosyl)imidazole-4-carboxamide [RHEA:15469]
  Location: Cytoplasm
  Evidence for the pathway: by sequence model
Step 5 of 9: Imidazole glycerol phosphate synthase subunit HisF, gene hisF (lwe0529), UniProt A0AG15, EC 4.3.2.10
  5-[(5-phospho-1-deoxy-D-ribulos-1-ylimino)methylamino]-1-(5-phospho-beta-D-ribosyl)imidazole-4-carboxamide + L-glutamine = D-erythro-1-(imidazol-4-yl)glycerol 3-phosphate + 5-amino-1-(5-phospho-beta-D-ribosyl)imidazole-4-carboxamide + L-glutamate + H(+) [RHEA:24793]
  Location: Cytoplasm
  Evidence for the pathway: by sequence model
Step 5 of 9: Imidazole glycerol phosphate synthase subunit HisH, gene hisH (lwe0531), UniProt A0AG17, EC 4.3.2.10, 3.5.1.2
  5-[(5-phospho-1-deoxy-D-ribulos-1-ylimino)methylamino]-1-(5-phospho-beta-D-ribosyl)imidazole-4-carboxamide + L-glutamine = D-erythro-1-(imidazol-4-yl)glycerol 3-phosphate + 5-amino-1-(5-phospho-beta-D-ribosyl)imidazole-4-carboxamide + L-glutamate + H(+) [RHEA:24793]
  L-glutamine + H2O = L-glutamate + NH4(+) [RHEA:15889]
  Location: Cytoplasm
  Function: IGPS catalyzes the conversion of PRFAR and glutamine to IGP, AICAR and glutamate. The HisH subunit catalyzes the hydrolysis of glutamine to glutamate and ammonia as part of the synthesis of IGP and AICAR. The resulting ammonia molecule is channeled to the active site of HisF.
  Evidence for the pathway: by sequence model
Step 6 of 9: Imidazoleglycerol-phosphate dehydratase, gene hisB (lwe0532), UniProt A0AG18, EC 4.2.1.19
  D-erythro-1-(imidazol-4-yl)glycerol 3-phosphate = 3-(imidazol-4-yl)-2-oxopropyl phosphate + H2O [RHEA:11040]
  Location: Cytoplasm
  Evidence for the pathway: by sequence model
Step 7 of 9: Histidinol-phosphate aminotransferase, gene hisC (lwe1951), UniProt A0AK37, EC 2.6.1.9
  L-histidinol phosphate + 2-oxoglutarate = 3-(imidazol-4-yl)-2-oxopropyl phosphate + L-glutamate [RHEA:23744]
  Cofactors: pyridoxal 5'-phosphate
  Evidence for the pathway: by sequence model
